Pathway figure: PI3-K/Akt signaling pathway
Paper: AKTivation Mechanisms. Philip A. Cole, et al. Curr Opin Struct Biol. ;59:47-53. PMC6752985, F1
Automatic matches of the figure's words to Homo sapiens gene names (unchecked): PDK1, PTEN, CDK2, TSC2

Caption: Upon activation by growth factors, PI3-K recruitment to a receptor tyrosine kinase leads to a transient increase in PIP3 levels. This phospholipid serves as an anchor point to recruit Akt1 to the plasma membrane where it undergoes phosphorylation at residues Thr308 and Ser473 by PDK1 and mTORC2, respectively. In addition, the more recently identified dual phosphorylations at residues Ser477 and Thr479 by Cdk2 that may occur in the cell nucleus can be an alternative mechanism for activating Akt1. Once activated, Akt1–3 phosphorylate downstream substrates that are involved in a diverse of cellular functions. Several of the well-characterized Akt1–3 substrates including FoxO, GSK3, TSC2 and PRAS40 are shown. P indicates phosphorylation.
